Organism: Homo sapiens
Source: CancerGeneCensus, tumour types somatic

Members (2):
1. ECT2L, PHF6

Category: ETP ALL